# ScrR - Burkholderia

Organism: Burkholderia
Source: RegPrecise 3
Regulator type: Transcription factor
Regulation mode: repressor
Genomes: Burkholderia mallei ATCC 23344 (3 genes); Burkholderia vietnamiensis G4 (3 genes); Burkholderia pseudomallei K96243 (3 genes); Burkholderia cepacia AMMD (3 genes); Burkholderia phymatum STM815 (4 genes)
Most common sites: TATCCAAACCGGTTTGGATG, AATTCAAACCGGTTTGGGCG, CGCCCAAACCGGTTTGAATT, CATCCAAACCGGTTTGGATA, TGTCCAAACCGGTTTGGATA, ATTTCAAACCGGTTTGGTCG

Regulated gene orthologs, most conserved first:
- scrR (Sucrose utilization transcriptional regulator ScrR, LacI family): 5 of 5 genomes (BMAA0467, Bcep1808_4837, BPSS0544, Bamb_3699, Bphy_6046)
- sacB (Levansucrase (EC 2.4.1.10)): 5 of 5 genomes (BMAA0466, Bcep1808_4836, BPSS0543, Bamb_3698, Bphy_6047)
- scrB (Sucrose hydrolase (EC 3.2.1.26)): 5 of 5 genomes (BMAA0465, Bcep1808_4835, BPSS0542, Bamb_3697, Bphy_6049)
- Bamb_3698 (Putative transcriptional regulator, GntR family): 1 of 5 genomes (Bphy_6048)

Biological process: Sucrose utilization
Effector: Sucrose
Regulator family: LacI
